Relations of Homo sapiens EME1 in Comparative Toxicogenomics Database, through Pathway Commons
Pathway Commons computed the links between genes from records about chemicals. Many just mean that two genes share a chemical or a treatment in the cited papers.

EME1 is affected by 2,3,7,8-tetrachlorodibenzodioxine [PMID 22574217, 26377647]; CGP 52608 [PMID 28238834]; Enterolactone [PMID 19167446]; FR900359 [PMID 37730182]; N(alpha)-methyl-L-tryptophan [PMID 31054353]; N-Nitrosopyrrolidine [PMID 32234424]; aflatoxin B1 [PMID 27153756]; all-trans-retinoic acid [PMID 33167477]; benzo[a]pyrene [PMID 20713471, 27901495, 32234424]; benzo[a]pyrene diol epoxide I [PMID 19150397, 34454013]; bisphenol A [PMID 25181051, 29275510]; calcitriol [PMID 21592394]; cannabidiol [PMID 36519830]; copper(II) sulfate [PMID 19549813]; coumarin [PMID 35688186]; coumestrol [PMID 19167446]; cyclosporin A [PMID 25562108]; dioxygen [PMID 26516004]; nickel atom [PMID 24768652, 25583101]; paracetamol [PMID 22230336, 33387578]; propanal [PMID 26079696]; sodium arsenite [PMID 29301061, 29361514, 34032870]; sunitinib [PMID 31533062]; tert-butyl hydroperoxide [PMID 27509014]; testosterone [PMID 21592394].
EME1 is affected by troglitazone [PMID 19140230].
EME1 is in a complex with RORA.